# AT3G62240 regulon

Organism: Arabidopsis thaliana
Source: AGRIS AtRegNet

Targets (1):
- AT4G26220, S-adenosyl-L-methionine-dependent methyltransferases superfamily protein: direct, Taylor-Teeples et al. 2014, PMID 25533953

Regulator gene: RING/U-box superfamily protein
